Relations of Homo sapiens GRIK5 in Comparative Toxicogenomics Database, through Pathway Commons
Gene-to-gene relations here were derived automatically, often by joining two papers through a shared chemical. They need not mean that one gene acts on the other.

GRIK5 is affected by Arsenic [PMID 24525453]; CGP 52608 [PMID 28238834]; N(alpha)-methyl-L-tryptophan [PMID 31054353]; O-methyleugenol [PMID 32234424]; aflatoxin B1 [PMID 30157460]; aristolochic acid A [PMID 33212167]; benzo[a]pyrene [PMID 27901495, 30157460]; benzo[e]pyrene [PMID 30157460]; cisplatin [PMID 27392435]; folic acid [PMID 21867686]; lead(0) [PMID 19921347]; methapyrilene [PMID 30157460]; niclosamide [PMID 36318118]; pyrimidifen [PMID 33512557]; sarin [PMID 19522546]; sunitinib [PMID 31533062]; urethane [PMID 28818685]; valproic acid [PMID 28001369, 29154799].
GRIK5 is in a complex with RORA.